RAB40B: innate immunity interactions
Curated in InnateDB. Organism: Homo sapiens.

- APP physically associates with RAB40B (physical association). protein array, PMID 21832049